DPY19L1P1 (Homo sapiens): relations recorded in Comparative Toxicogenomics Database
This database curates links between chemicals and genes. Its gene-to-gene pairs are inferred by rule, often only because both genes are linked to the same chemical, so the cited papers may not show a direct effect.

DPY19L1P1 has its expression controlled by INS [PMID 28628672]; NOG [PMID 27188386].
DPY19L1P1 is affected by 3-isobutyl-1-methyl-7H-xanthine [PMID 28628672]; all-trans-retinoic acid [PMID 23724009]; bisphenol F [PMID 28628672]; dexamethasone [PMID 28628672]; dorsomorphin [PMID 27188386]; indometacin [PMID 28628672]; sunitinib [PMID 31533062]; valproic acid [PMID 23179753, 24383497, 26272509, 27188386, 28001369].